gastric cancer
Organism: Homo sapiens
Source: CancerGeneCensus, tumour types somatic

Members (3):
- CTNNA2, MUC6, WNK2